Ortholog: pyruvate ferredoxin oxidoreductase beta subunit
KEGG ortholog K00170
Symbol: porB
EC: 1.2.7.1

Reactions catalysed
  2 Reduced ferredoxin + Acetyl-CoA + CO2 + 2 H+ <=> 2 Oxidized ferredoxin + Pyruvate + CoA (R01196)
  2 Oxidized ferredoxin + 2-Oxobutanoate + CoA <=> 2 Reduced ferredoxin + Propanoyl-CoA + CO2 + 2 H+ (R01199)
  2,4-Diamino-6-nitrotoluene <=> 2,4-Diamino-6-hydroxylaminotoluene (R08034)

Pathways
  Glycolysis / Gluconeogenesis (map00010)
  Citrate cycle (TCA cycle) (map00020)
  Pyruvate metabolism (map00620)
  Nitrotoluene degradation (map00633)
  Propanoate metabolism (map00640)
  Butanoate metabolism (map00650)
  Methane metabolism (map00680)
  Carbon fixation pathways in prokaryotes (map00720)
  Metabolic pathways (map01100)
  Biosynthesis of secondary metabolites (map01110)
  Microbial metabolism in diverse environments (map01120)
  Carbon metabolism (map01200)
  2-Oxocarboxylic acid metabolism (map01210)

Modules
  Reductive citrate cycle (Arnon-Buchanan cycle) (M00173)
  Pyruvate oxidation, pyruvate => acetyl-CoA (M00307)
  Dicarboxylate-hydroxybutyrate cycle (M00374)
  Incomplete reductive citrate cycle, acetyl-CoA => oxoglutarate (M00620)

Functional classification
  Enzymes > 1. Oxidoreductases > 1.2  Acting on the aldehyde or oxo group of donors > 1.2.7  With an iron-sulfur protein as acceptor > 1.2.7.1  pyruvate synthase (ferredoxin)
  Enzymes of 2-oxocarboxylic acid metabolism [br01601.html] > 2-Oxoacid oxidizing enzymes

Cross-references
  COG: COG1013
  GO: 0019164

References
  Tersteegen A et al. Structures and functions of four anabolic 2-oxoacid oxidoreductases in Methanobacterium thermoautotrophicum. Eur J Biochem 244:862-8 (1997) PMID:9108258
  Plaga W et al. Improved purification, crystallization and primary structure of pyruvate:ferredoxin oxidoreductase from Halobacterium halobium. Eur J Biochem 205:391-7 (1992) PMID:1555599
